TRIM23
Type: protein
Organism: Homo sapiens
Identifier: P36406
Protein name: E3 ubiquitin-protein ligase TRIM23

Curated causal relations that act on it:
- Ub:E2 (complex: E2 conjugating enzyme, Ubiquitin) up-regulates the activity of TRIM23 by ubiquitination.
  Evidence (PMID 34199813; Homo sapiens): The ubiquitination process is mediated sequentially by three classes of enzymes consisting of a Ub-activating enzyme E1, a Ub-conjugating enzyme E2, and a Ub ligase E3. Ub is first activated by E1 in an adenosine 5′-triphosphate (ATP)-dependent manner t
- IKBKB (Inhibitor of nuclear factor kappa-B kinase subunit beta) down-regulates the activity of TRIM23 by phosphorylation.
  Evidence (PMID 19716809; Homo sapiens): Phosphorylation of ARD1 by IKKbeta reduced its growth suppression effect.